# probable transcriptional regulator (PA0479)

Organism: Pseudomonas aeruginosa PAO1
Location: Cytoplasmic
General function: regulation of transcription, DNA-templated
Specific function: sequence-specific DNA binding transcription factor activity